Pou5f1 (MGI:MGI:101893)
GO-CAM causal activity model. Organism: Mus musculus.

Annotated activities:
- Pou5f1 has DNA binding [direct assay: PMID 1967980]
- Pou5f1 has DNA-binding transcription activator activity, RNA polymerase II-specific [direct assay: PMID 16325584]
- Pou5f1 has DNA-binding transcription factor activity [direct assay: PMID 1972777]
- Pou5f1 has DNA-binding transcription factor activity, RNA polymerase II-specific [direct assay: PMID 22344693]
- Pou5f1 has RNA polymerase II cis-regulatory region sequence-specific DNA binding; input Fgf4 [genetic interaction: PMID 15863505]
- Pou5f1 has RNA polymerase II cis-regulatory region sequence-specific DNA binding; input Fbxo15 [direct assay, genetic interaction: PMID 12665572, PMID 15863505]
- Pou5f1 has RNA polymerase II intronic transcription regulatory region sequence-specific DNA binding [direct assay: PMID 17938240]
- Pou5f1 has chromatin DNA binding; input Rlim [direct assay: PMID 24268575]
- Pou5f1 has chromatin DNA binding; input Xist [direct assay: PMID 24268575]
- Pou5f1 has chromatin binding [direct assay: PMID 18467660]
- Pou5f1 has chromatin binding; input Sox2 [direct assay: PMID 15988017]
- Pou5f1 has chromatin binding; input Tet2 [direct assay: PMID 21295276]
- Pou5f1 has chromatin binding; input Tet1 [direct assay: PMID 21295276]
- Pou5f1 has chromatin binding; input Pou5f1 [direct assay: PMID 15988017]
- Pou5f1 acts causally upstream of or within mesodermal cell fate commitment (results in commitment to mesodermal cell) [direct assay: PMID 10742100]
- PR:000037051 acts causally upstream of or within positive regulation of phosphatidylinositol 3-kinase/protein kinase B signal transduction [mutant phenotype: PMID 23495099]
- Pou5f1 acts causally upstream of or within stem cell population maintenance (occurs in epiblast; acts on population of epiblast cell) [mutant phenotype: PMID 9814708]
- Pou5f1 acts causally upstream of or within positive regulation of transcription by RNA polymerase II (input Fbxo15) [genetic interaction: PMID 15863505]
- Pou5f1 acts causally upstream of or within germ-line stem cell population maintenance (acts on population of germ line stem cell) [mutant phenotype: PMID 15486564]
- Pou5f1 acts causally upstream of or within negative regulation of DNA-templated transcription [direct assay: PMID 1967980]
- Pou5f1 acts causally upstream of or within positive regulation of transcription by RNA polymerase II (input Spp1) [direct assay: PMID 9649510]
- Pou5f1 acts causally upstream of or within negative regulation of phosphatidylinositol 3-kinase/protein kinase B signal transduction [mutant phenotype: PMID 23495099]
- Pou5f1 acts causally upstream of or within blastocyst growth [genetic interaction: PMID 24036311]
- Pou5f1 acts causally upstream of or within stem cell population maintenance (acts on population of epiblast cell) [mutant phenotype: PMID 16767105]
- Pou5f1 acts causally upstream of or within cellular response to leukemia inhibitory factor [expression pattern: PMID 20439489]
- Pou5f1 acts causally upstream of or within endodermal cell fate commitment (results in commitment to endodermal cell) [direct assay: PMID 10742100]
- Pou5f1 acts causally upstream of or within trophectodermal cell differentiation (results in acquisition of features of trophectodermal cell) [genetic interaction: PMID 16325584]
- Pou5f1 acts causally upstream of or within obsolete response to organic substance [direct assay: PMID 18400104]
- Pou5f1 acts causally upstream of or within positive regulation of DNA-templated transcription [direct assay: PMID 1967980]
- Pou5f1 acts causally upstream of or within positive regulation of transcription by RNA polymerase II (input Fgf4) [genetic interaction: PMID 15863505, PMID 7590241]
- Pou5f1 acts causally upstream of or within positive regulation of gene expression [direct assay: PMID 17938240]
- Pou5f1 acts causally upstream of or within regulation of DNA-templated transcription [direct assay: PMID 12665572]
- Pou5f1 acts causally upstream of or within transcription by RNA polymerase II [direct assay: PMID 1967980]
- Pou5f1 acts causally upstream of or within cell fate commitment (occurs in epiblast) [mutant phenotype: PMID 9814708]
- Pou5f1 acts causally upstream of or within stem cell differentiation (results in acquisition of features of embryonic stem cell) [direct assay: PMID 20123909]
- Pou5f1 acts causally upstream of or within negative regulation of transcription by RNA polymerase II (input Fgf4) [genetic interaction: PMID 16325584]
- Pou5f1 acts causally upstream of or within response to retinoic acid (occurs in stem cell; occurs in embryo) [direct assay: PMID 18400104]
- Pou5f1 acts causally upstream of or within endodermal cell fate specification [sequence orthology: PMID 21245162]
- Pou5f1 acts causally upstream of or within ectodermal cell fate commitment (results in commitment to trophectodermal cell) [direct assay: PMID 10742100]
- Pou5f1 acts causally upstream of or within positive regulation of transcription by RNA polymerase II (input Sox2) [mutant phenotype: PMID 15988017]
- Pou5f1 acts causally upstream of or within negative regulation of calcium ion-dependent exocytosis [direct assay: PMID 2357966]
- Pou5f1 acts causally upstream of or within negative regulation of cell differentiation [genetic interaction: PMID 16325584]
- Pou5f1 acts causally upstream of or within positive regulation of transcription by RNA polymerase II [sequence orthology: PMID 21245162]
- Pou5f1 acts causally upstream of or within positive regulation of transcription by RNA polymerase II (input Pou5f1) [mutant phenotype: PMID 15988017]
- Pou5f1 acts causally upstream of or within negative regulation of transcription by RNA polymerase II (input Utf1) [genetic interaction: PMID 16325584]
- Pou5f1 has protein binding; input L3mbtl2 [physical interaction: PMID 22770845]
- Pou5f1 has protein binding; input Sox8 [physical interaction: PMID 22344693]
- Pou5f1 has protein binding; input Sox14 [physical interaction: PMID 22344693]
- Pou5f1 has protein binding; input Sry [physical interaction: PMID 22344693]
- Pou5f1 has protein binding; input Sox15 [physical interaction: PMID 22344693]
- Pou5f1 has protein binding; input Sox5 [physical interaction: PMID 22344693]
- Pou5f1 has protein binding; input Cdx2 [physical interaction: PMID 16325584]
- Pou5f1 has protein binding; input Sox2 [physical interaction: PMID 15863505]
- Pou5f1 has protein binding; input Sox9 [physical interaction: PMID 22344693]
- Pou5f1 has protein binding; input Sox4 [physical interaction: PMID 22344693]
- Pou5f1 has protein binding; input Sox17 [physical interaction: PMID 22344693]
- Pou5f1 has sequence-specific DNA binding; input Nanog [direct assay: PMID 19796622]
- Pou5f1 has sequence-specific DNA binding; input Cripto [direct assay: PMID 19796622]
- Pou5f1 has sequence-specific DNA binding [direct assay: PMID 18400104]
- Pou5f1 has sequence-specific DNA binding; input Spp1 [direct assay: PMID 9649510]
- Pou5f1 has sequence-specific DNA binding; input Sox2 [direct assay: PMID 19796622]
- Pou5f1 has sequence-specific DNA binding; input Fgf4 [direct assay: PMID 7969117]
- Pou5f1 has sequence-specific DNA binding; input Lef1 [direct assay: PMID 19796622]
Other statements:
- Pou5f1 (located in cytoplasm (part of oocyte)) [direct assay: PMID 7958450]
- Pou5f1 (located in cytoplasm) [direct assay: PMID 23824537]
- Pou5f1 (located in nucleolus (part of oocyte)) [direct assay: PMID 19480014]
- Pou5f1 (located in nucleus (part of 4-8 cell stage embryo; part of early embryonic cell (metazoa))) [direct assay: PMID 18096721]
- Pou5f1 (located in nucleus (part of compacted morula)) [direct assay: PMID 18423437]
- Pou5f1 (located in nucleus (part of early embryonic cell (metazoa))) [direct assay: PMID 7958450]
- Pou5f1 (located in nucleus (part of early embryonic cell (metazoa); part of 4-8 cell stage embryo)) [direct assay: PMID 15183310]
- Pou5f1 (located in nucleus (part of early embryonic cell (metazoa); part of compacted morula)) [direct assay: PMID 15183310]
- Pou5f1 (located in nucleus (part of embryo ectoderm)) [direct assay: PMID 22992956]
- Pou5f1 (located in nucleus (part of embryo)) [direct assay: PMID 18423437]
- Pou5f1 (located in nucleus (part of embryo)) [direct assay: PMID 20720167]
- Pou5f1 (located in nucleus (part of embryonic stem cell)) [direct assay: PMID 20336070]
- Pou5f1 (located in nucleus (part of epiblast cell)) [direct assay: PMID 14502573]
- Pou5f1 (located in nucleus (part of germ cell of ovary; part of primordial germ cell)) [direct assay: PMID 9507072]
- Pou5f1 (located in nucleus (part of germ cell)) [direct assay: PMID 12641567]
- Pou5f1 (located in nucleus (part of inner cell mass)) [direct assay: PMID 15525667]
- Pou5f1 (located in nucleus (part of inner cell mass; part of early embryonic cell (metazoa))) [direct assay: PMID 17138661]
- Pou5f1 (located in nucleus (part of mammary gland epithelium)) [direct assay: PMID 18425773]
- Pou5f1 (located in nucleus (part of mammary mesenchyme)) [direct assay: PMID 18425773]
- Pou5f1 (located in nucleus (part of oocyte)) [direct assay: PMID 7958450]
- Pou5f1 (located in nucleus (part of ovary; part of oocyte)) [direct assay: PMID 9507072]
- Pou5f1 (located in nucleus (part of primordial germ cell of gonad; part of primordial germ cell)) [direct assay: PMID 9507072]
- Pou5f1 (located in nucleus (part of spermatogonium; part of testis)) [direct assay: PMID 9507072]
- Pou5f1 (located in nucleus (part of testis; part of stromal cell)) [direct assay: PMID 17882221]
- Pou5f1 (located in nucleus) [direct assay: PMID 24315442]
- Pou5f1 (part of transcription regulator complex) [direct assay: PMID 22344693]
- Pou5f1 (part of transcription repressor complex) [direct assay: PMID 16325584]